EC 3.4.21.34: plasma kallikrein (BRENDA) (part 3 of 5)
Reaction: selective cleavage of some Arg-/- and Lys-/- bonds, including Lys-/-Arg and Arg-/-Ser in (human) kininogen to release bradykinin

Inhibitors (-):
- angiotensin II inhibits plasma prekallikrein activation by 11%. 2-Mercaptoethanol, EDTA, benzamidine, 2-aminoethyl benzenesulfonyl fluoride, antipain or leupeptin have little effect on activation, whereas cysteine inhibits activation by approximately 65% at 10 mM. Incubation with 500 mM des-arg9-bradykinin, bradykinin fragment 1-7 or bradykinin fragment 1-5 inhibit plasma prekallikrein activation on A-549 cells by 6%, 20% and 4%, respectively. Plasma prekallikrein activation on A-549 cells is not significantly inhibited by Plummers inhibitor, phosphoramidon, captropril, or apstatin; Homo sapiens [Vergiliana 2010]
- inhibitory potential of diverse trans-(4-aminomethylcyclohexanecarbonyl)-derivatives, structure-activity relationship study, overview; Homo sapiens [Okada 2000]
- no inhibition by corn trypsin inhibitor; Homo sapiens [Peek 2002]
- no inhibition by hirudin, bdellin, and corn trypsin inhibitor; Homo sapiens [Hayashi 2002]
- preplasma kallikrein activation on MeT-5A, NCI-H2052, NCI-H28 and primary murine mesothelial cells is strongly inhibited by 10 mM cysteine, 100 mM bradykinin, 100 mg/ml protamine sulfate and 5 mM novobiocin. Moderate inhibition is observed with 2-mercaptoethanol, 2-aminoethyl benzenesulfonyl fluoride, antipain and leupeptin on most cell lines. Angiotensin II, benzamidine and EDTA do not inhibit activation; Homo sapiens [Varano Della Vergiliana 2011]
- 1-benzyl-1H-pyrazole-4-carboxylic acid 4-carbamimidoyl-benzylamide (ASP-440, small molecule inhibitor of plasma kallikrein); Rattus norvegicus [Phipps 2009]
- 2-[3'-acetyl-5-(5-carbamimidoyl-1H-benzimidazol-2-yl)-6-hydroxybiphenyl-3-yl]butanedioic acid; Rattus norvegicus [Young 2006]
- 2-[5-(5-carbamimidoyl-1H-benzimidazol-2-yl)-2',6-dihydroxybiphenyl-3-yl]butanedioic acid; Rattus norvegicus [Young 2006]
- 2-[5-(5-carbamimidoyl-1H-benzimidazol-2-yl)-2'-fluoro-6-hydroxybiphenyl-3-yl]butanedioic acid; Rattus norvegicus [Young 2006]
- 2-[5-(5-carbamimidoyl-1H-benzimidazol-2-yl)-3',6-dihydroxybiphenyl-3-yl]butanedioic acid; Rattus norvegicus [Young 2006]
- 2-[5-(5-carbamimidoyl-1H-benzimidazol-2-yl)-3'-carbamoyl-6-hydroxybiphenyl-3-yl]butanedioic acid (inhibitor with the best potency and selectivity profile for plasma kallikrein versus related serine proteases. This compound is highly stable in vivo and could be further developed for the treatment and inflammatory or coagulation disorders. Pharmacokinetic data); Rattus norvegicus [Young 2006]
- 2-[5-(5-carbamimidoyl-1H-benzimidazol-2-yl)-3'-chloro-6-hydroxybiphenyl-3-yl]butanedioic acid; Rattus norvegicus [Young 2006]
- 2-[5-(5-carbamimidoyl-1H-benzimidazol-2-yl)-3'-cyano-6-hydroxybiphenyl-3-yl]butanedioic acid; Rattus norvegicus [Young 2006]
- 2-[5-(5-carbamimidoyl-1H-benzimidazol-2-yl)-4'-chloro-6-hydroxybiphenyl-3-yl]butanedioic acid; Rattus norvegicus [Young 2006]
- 2-[5-(5-carbamimidoyl-1H-benzimidazol-2-yl)-6-hydroxy-2'-methoxybiphenyl-3-yl]butanedioic acid; Rattus norvegicus [Young 2006]
- 2-[5-(5-carbamimidoyl-1H-benzimidazol-2-yl)-6-hydroxy-2'-methylbiphenyl-3-yl]butanedioic acid; Rattus norvegicus [Young 2006]
- 2-[5-(5-carbamimidoyl-1H-benzimidazol-2-yl)-6-hydroxy-3'-methoxybiphenyl-3-yl]butanedioic acid; Rattus norvegicus [Young 2006]
- 2-[5-(5-carbamimidoyl-1H-benzimidazol-2-yl)-6-hydroxy-3'-methylbiphenyl-3-yl]butanedioic acid; Rattus norvegicus [Young 2006]
- 2-[5-(5-carbamimidoyl-1H-benzimidazol-2-yl)-6-hydroxy-4'-methoxybiphenyl-3-yl]butanedioic acid; Rattus norvegicus [Young 2006]
- 2-[5-(5-carbamimidoyl-1H-benzimidazol-2-yl)-6-hydroxy-4'-methylbiphenyl-3-yl]butanedioic acid; Rattus norvegicus [Young 2006]
- 2-[5-(5-carbamimidoyl-1H-benzimidazol-2-yl)-6-hydroxybiphenyl-3-yl]butanedioic acid; Rattus norvegicus [Young 2006]
- 2-mercaptoethanol (inhibition of prekallikrein activation); Homo sapiens [Rojkjaer 1999]
- alpha 2 macroglobulin; Mus musculus [Feener 2013]
- alpha1-antiprotease; Homo sapiens [Gozzo 2006]
- alpha1-proteinase inhibitor-Leu-Gly-Arg (mutant of serpin alpha1-proteinase inhibitor with exchange at P3, P2 and P1 position, fast complexing, inhibition kinetics); Homo sapiens [Sulikowski 2002]
- alpha1-proteinase inhibitor-Pro-Phe-Arg (mutant of serpin alpha1-proteinase inhibitor with exchange at P3, P2 and P1 position, inhibition kinetics); Homo sapiens [Sulikowski 2002]
- alpha2-Macroglobulin; Homo sapiens [Colman 1976]
- Alzheimer's amyloid beta-protein precursor (weak inhibition); Homo sapiens [Peek 2002]
- antipain; Mus musculus, Rattus norvegicus [Seidah 1990, Paquin 1989]
- antipain (inhibition of prekallikrein activation); Homo sapiens [Rojkjaer 1999]
- antithrombin (inhibition by antithrombin is 3.4fold improved by heparin, forming a ternary complex with antithrombin); Homo sapiens [Gozzo 2006]
- antithrombin III; Homo sapiens [Colman 1976]
- Aprotinin; Homo sapiens [Nagase 1981, Hayashi 2002, Earl 2011, Abdallah 2010, Bjoerkqvist 2013]
- Bauhinia unglata factor Xa inhibitor; Homo sapiens [Oliva 1999]
- Bauhinia ungulata factor Xa inhibitor protein; Homo sapiens [Oliva 2001a]
- Bauhinia variegata trypsin inhibitor protein; Homo sapiens [Oliva 2001a]
- BCX4161 (low nanomolar inhibitory potency); Homo sapiens [Partridge 2019]
- benzamidine; Homo sapiens [Sampaio 1974, Hayashi 2002, Partridge 2019]
- bicyclic peptide Ac-CiS1F2[Aze]3Y4[HArg]5Cii[Ala(PsiCH2-NH)]6H7Q8D9L10Ciii; Rattus norvegicus [Teufel 2018]
- bicyclic peptide Ac-CiS1W2P3A4R5CiiL6H7Q8D9L10Ciii; Rattus norvegicus [Teufel 2018]
- bovine dermatan sulfate (68% inhibition at); Homo sapiens [Gozzo 2002]
- C1 esterase inhibitor; Homo sapiens [Colman 1976, Govers-Riemslag 2007]
- C1 inhibitor (increased levels of kallikrein-C1 inhibitor complex are independently associated with increased risk for all-cause mortality and the combined endpoint of all-cause mortality or recurrent troponin T-positive events in patients with admission troponin T greater than/equal 0.05 ng/mL); Homo sapiens [Pnitz 2009]
- C1-inhibitor; Homo sapiens, Macaca fascicularis, Mus musculus, Rattus norvegicus [Ravindran 2012, Kenniston 2014, Feener 2013]
- C1-inhibitor (activation of plasma kallikrein and generation of bradykinin are responsible for the angioedema attacks observed with C-1 inhibitor deficiency. C1-inhibitor concentration of greater than 0.001 mM is needed to inhibit 3 nM kallikrein); Homo sapiens [Ravindran 2004]
- C1-inhibitor (inhibition by C1-inhibitor is 1.4fold improved by heparin); Homo sapiens [Gozzo 2006]
- C1INH; Homo sapiens [Bjoerkqvist 2013]
- cysteine (inhibition of prekallikrein activation); Homo sapiens [Rojkjaer 1999]
- D-Arg-Hph-Arg-CH2OCH2CF3; Homo sapiens [Evans 1996]
- D-Arg-Phe-Arg-CH2OCH2CF3; Homo sapiens [Evans 1996]
- D-Arg-Phe-Arg-Ser-NH2; Homo sapiens [Evans 1996]
- D-Phe-Phe-Arg-chloromethylketone (complete inhibition at 0.01 mM); Homo sapiens [Hayashi 2002]
- D-Pro-Cha-ArgOH-CH2OCH2CF3; Homo sapiens [Evans 1996]
- D-Pro-Phe-Arg-CH2OCH2CF3; Homo sapiens [Evans 1996]
- D-Pro-Phe-Arg-H; Homo sapiens [Evans 1996]
- diisopropylfluorophosphate; Homo sapiens, Mus musculus, Rattus norvegicus [Colman 1976, Seidah 1990, Paquin 1989]
- diphenylcarbamoylfluoride; Homo sapiens [Colman 1976]
- dithiothreitol (inhibition of prekallikrein activation); Homo sapiens [Rojkjaer 1999]
- DX-88 (DX-88 has a strong neuroprotective effect in the early phases of brain ischemia preventing reperfusion injury and indicates that inhibition of plasma kallikrein may be useful tool in the strategy aimed at reducing the detrimental effects linked to reperfusion); Mus musculus [Storini 2006]
- ecallantide (DX-88); Homo sapiens [Bjoerkqvist 2013]
- ecallantide (also called DX-88, C305H442N86O91S8, potent and specific inhibitor of plasma kallikrein); Homo sapiens [Lehmann 2008]
- ecotin (ecotin with mutation H53P in the 50s loop, mutations S82W/T83N/M84R/M85R/A86S in the 80s loop and mutations R108S/N110S in the 100s loop is a high-affinity and highly specific plasma kallikrein inhibitor. Specifically inhibits contact activation of human plasma at the level mediated by plasma kallikrein. Discriminates between enzyme and zymogen. Partial thromboplastin time inhibition can be rescued by addition of PKal); Homo sapiens [Stoop 2010]
- ecotin-plasma kallikrein (highly specific inhibitor of active plasma kallikrein); Mus musculus [Lilla 2009]
- Elastase (of human neutrophils, degrades kininogen itself to kinin-containing fragments and therefore quenches the kininogen degeneration/bradykinin generation by plasma kallikrein); Homo sapiens [Dulinski 2003]
- ferritin (high-molecular weight kininogen is a ferritin-binding protein, binding to the modified light chain of activated kininogen. Binding to kininogen retards the release of bradykinin by inhibition of kallikrein, no inhibition with substrates other than kininogen, binding mechanism, inhibition by holo- and apoferritin); Homo sapiens [Parthasarathy 2002]
- futhan; Homo sapiens [Hayashi 2002]
- glutathione (inhibition of prekallikrein activation); Homo sapiens [Rojkjaer 1999]
- heparin (improves inhibition by other enzyme inhibitor 1.4-3.4fold, the enzyme binds to a heparin-matrix, but its secondary structure is not modified by heparin, circular dichroism, overview); Homo sapiens [Gozzo 2006]
- hepatocyte growth factor activator inhibitor-1 (i.e. HAI-1, Kunitz type inhibitor specific for serine proteases, relatively weak inhibition); Homo sapiens [Kirchhofer 2003]
- hepatocyte growth factor activator inhibitor-1B (splicing variant of hepatocyte growth factor activator inhibitor-1, Kunitz type inhibitor specific for serine proteases, relatively weak inhibition); Homo sapiens [Kirchhofer 2003]
- HgCl2 (inhibition of prekallikrein activation); Homo sapiens [Rojkjaer 1999]
- human C1 esterase inhibitor (63% inhibition at 0.04 mg/ml); Homo sapiens [Hayashi 2002]
- human IgG1 monoclonal antibody DX-2930 (potently and specifically inhibits plasma kallikrein); Homo sapiens, Macaca fascicularis, Mus musculus, Rattus norvegicus [Kenniston 2014]
- leupeptin; Homo sapiens, Mus musculus, Rattus norvegicus [Nagase 1981, Seidah 1990, Paquin 1989]
- mupain-1-16; Mus musculus [Xu 2018]
- N-[(6-amino-2,4-dimethylpyridin-3-yl)methyl]-1-[[4-(1H-pyrazol-1-ylmethyl)phenyl]methyl]-1H-pyrazole-4-carboxamide (low nanomolar inhibitory potency); Homo sapiens [Partridge 2019]
- N-alpha-tosyl-D,L-homophenylalanine-4-anilide hydrochloride (also known as Pefabloc PK, inhibits plasma kallikrein exclusively); Homo sapiens [Saito 2008]
- o-aminobenzoyl-FESPLRINIIKE-N-(2,4-dinitrophenyl)-ethylene diamine (competitive inhibitors, based on the Bauhinia bauhinioides inhibitor protein reactive site sequence); Homo sapiens [Oliva 2001a]
- o-aminobenzoyl-RPGLPVRFESPL-N-(2,4-dinitrophenyl)-ethylene diamine (competitive inhibitors, based on the Bauhinia bauhinioides inhibitor protein reactive site sequence); Homo sapiens [Oliva 2001a]
- Oxyuranus microlepidotus inhibitor; Homo sapiens [Earl 2011]
- p-Carboethoxyphenyl epsilon-guanidine caproate; Homo sapiens [Colman 1976]
- plasma kallikrein serine protease inhibitor (highly specific); Homo sapiens [Almeida 2010]
- plasma kallikrein-specific Kunitz domain inhibitor; Homo sapiens [Peek 2002]
- Pro-Phe-Arg-CH2Cl; Homo sapiens [Nagase 1981]
- Protein C inhibitor; Mus musculus [Feener 2013]
- Soybean trypsin inhibitor; Homo sapiens, Mus musculus, Rattus norvegicus [Nagase 1981, Colman 1976, Sampaio 1974, Oliva 1999, Seidah 1990, Paquin 1989, Hayashi 2002]
- specific serine protease inhibitor protein from Bauhinia bauhinioides seeds (Kunitz type, purified 20 kDa protein); Homo sapiens [Oliva 2001a]
- specific serine protease inhibitor protein from Bauhinia bauhinioides seeds Kunitz type, purified 20 kDa protein, thermolabile inhibition, optimal at pH 8.0 for trypsin, characterization; Homo sapiens [Oliva 2001b]
- Swartzia pickellii trypsin inhibitor (purified from seeds, serine protease inhibitor, contains a glycosylation site at Asn38, Kunitz type, but contains only 1 disulfide bridge); Homo sapiens [Cavalcanti 2002]
- taicatoxin serine protease inhibitor (broad spectrum inhibitor with most potent inhibitory activity observed against plasma kallikrein); Homo sapiens [Earl 2011]
- textilinin-1; Homo sapiens [Earl 2011]
- trans-(4-aminomethylcyclohexanecarbonyl)-Tyr(O-2-Pyrim)-4-carboxyanilide; Homo sapiens [Okada 2000]
- trans-(4-aminomethylcyclohexanecarbonyl)-Tyr(O-Pic)-octylamide; Homo sapiens [Okada 2000]
- trans-4-aminomethylcyclohexanecarbonyl-D-phenylalanyl-PSI(CH2-NH)-4-aminophenyl acetic acid (PKSI-527 pseudo-peptide analogue, 5% inhibition at 1 mM); Homo sapiens [Fukumizu 1999]
- trans-4-aminomethylcyclohexanecarbonyl-L-phenylalanyl-4-aminophenyl acetic acid (i.e. PKSI-527, selective inhibitor, both carbonyl groups of the structure are required); Homo sapiens [Fukumizu 1999]
- trans-4-aminomethylcyclohexanecarbonyl-L-phenylalanyl-PSI(CH2-NH)-4-aminophenyl acetic acid (PKSI-527 pseudo-peptide analogue, 7% inhibition at 1 mM); Homo sapiens [Fukumizu 1999]
- trans-4-aminomethylcyclohexanecarbonyl-PSI(CH2-NH)-L-phenylalanyl-4-aminophenyl acetic acid (PKSI-527 pseudo-peptide analogue, 20% inhibition at 1 mM); Homo sapiens [Fukumizu 1999]
- triafestin-1 (isolation and analysis of the enzyme inhibitor from salivary glands of instar nymphs of Triatoma infestans, SwissProt ID A7BJ45, recombinant production in insect or Escherichia coli cells, triafestin-1 specifically interacts with factor XII and high molecular weight kininogen in a Zn2+-dependent manner, and inhibit activation of the kallikrein-kinin system by interfering with the association of factor XII and high molecular weight kininogen with biological activating surfaces as well as inhibiting prekallikrein activation, overview); Homo sapiens [Isawa 2007]
- triafestin-2 (isolation and analysis of enzyme inhibitors from salivary glands of instar nymphs of Triatoma infestans, SwissProt ID A7BJ46, recombinant production in insect or Escherichia coli cells, triafestin-2 specifically interacts with factor XII and high molecular weight kininogen in a Zn2+-dependent manner, and inhibit activation of the kallikrein-kinin system by interfering with the association of factor XII and high molecular weight kininogen with biological activating surfaces as well as inhibiting prekallikrein activation, overview); Homo sapiens [Isawa 2007]
- tuna dermatan sulfate (80% inhibition at); Homo sapiens [Gozzo 2002]
- Type IV collagen (0.02 mg/ml of collagen causes a slight loss of activity even after 5 hours, whereas with 0.1 mg/ml of collagen, there is an initial rapid decrease of activity to about 40%); Homo sapiens [Ravindran 2012]
- Z-Phe-OH (inhibition of prekallikrein activation); Homo sapiens [Rojkjaer 1999]
- Zn2+ (inhibits the activation of prekallikrein at concentrations above 0.01 mM, regulatory role); Homo sapiens [Rojkjaer 1999]

Ki:
- inhibition kinetics and secondorder rate constants; Homo sapiens [Gozzo 2006]
- 0.000000011 mM for ecotin (ecotin with mutation H53P in the 50s loop, mutations S82W/T83N/M84R/M85R/A86S in the 80s loop and mutations R108S/N110S in the 100s loop, at room temperature); Homo sapiens [Stoop 2010]
- 0.000000014 mM for ecotin (ecotin with mutation H53P in the 50s loop and mutations S82W/T83N/M84R/M85R/A86S in the 80s loop, at room temperature); Homo sapiens [Stoop 2010]
- 0.000000025 mM for ecotin (ecotin with mutations S82W/T83N/M84R/M85R/A86S in the 80s loop and mutations R108S/N110S in the 100s loop, at room temperature); Homo sapiens [Stoop 2010]
- 0.000000037 mM for ecotin (ecotin with mutations S82W/T83N/M84R/M85R/A86S in the 80s loop, at room temperature); Homo sapiens [Stoop 2010]
- 0.000000057 mM for taicatoxin serine protease inhibitor (in 0.1 MTris-HCl, pH 7.4, 0.01% (v/v) Tween 80 at 25°C); Homo sapiens [Earl 2011]
- 0.000000066 mM for ecotin (wild-type ecotin, at room temperature); Homo sapiens [Stoop 2010]
- 0.00000007 mM for human IgG1 monoclonal antibody DX-2930 (at pH 7.5 and 30°C); Macaca fascicularis [Kenniston 2014]
- 0.000000097 mM for ecotin (ecotin with mutation H53P in the 50s loop, at room temperature); Homo sapiens [Stoop 2010]
- 0.000000118 mM for ecotin (ecotin with mutations R108S/N110S in the 100s loop, at room temperature); Homo sapiens [Stoop 2010]
- 0.00000012 mM for human IgG1 monoclonal antibody DX-2930 (at pH 7.5 and 30°C); Homo sapiens [Kenniston 2014]
- 0.00000017 mM for human IgG1 monoclonal antibody DX-2930 (at pH 7.5 and 30°C); Mus musculus, Rattus norvegicus [Kenniston 2014]
- 0.000000186 mM for ecotin (ecotin with mutation H53P in the 50s loop and mutations R108S/N110S in the 100s loop, at room temperature); Homo sapiens [Stoop 2010]
- 0.00000035 mM for specific serine protease inhibitor protein from Bauhinia bauhinoides seeds (pH 8.0, 37°C); Homo sapiens [Oliva 2001a]
- 0.0000005 mM for 2-[5-(5-carbamimidoyl-1H-benzimidazol-2-yl)-3'-carbamoyl-6-hydroxybiphenyl-3-yl]butanedioic acid; Rattus norvegicus [Young 2006]
- 0.0000008 mM for 2-[5-(5-carbamimidoyl-1H-benzimidazol-2-yl)-6-hydroxybiphenyl-3-yl]butanedioic acid; Rattus norvegicus [Young 2006]
- 0.0000017 mM for Oxyuranus microlepidotus inhibitor (in 0.1 M Tris-HCl, pH 7.4, 0.01% (v/v) Tween 80 at 25°C); Homo sapiens [Earl 2011]
- 0.00000203 mM for Swartzia pickellii trypsin inhibitor; Homo sapiens [Cavalcanti 2002]
- 0.000003 mM for 2-[5-(5-carbamimidoyl-1H-benzimidazol-2-yl)-3',6-dihydroxybiphenyl-3-yl]butanedioic acid; Rattus norvegicus [Young 2006]
- 0.000003 mM for 2-[5-(5-carbamimidoyl-1H-benzimidazol-2-yl)-3'-chloro-6-hydroxybiphenyl-3-yl]butanedioic acid; Rattus norvegicus [Young 2006]
- 0.000004 mM for 2-[5-(5-carbamimidoyl-1H-benzimidazol-2-yl)-6-hydroxy-3'-methylbiphenyl-3-yl]butanedioic acid; Rattus norvegicus [Young 2006]
- 0.000005 mM for 2-[5-(5-carbamimidoyl-1H-benzimidazol-2-yl)-6-hydroxy-3'-methoxybiphenyl-3-yl]butanedioic acid; Rattus norvegicus [Young 2006]
- 0.000006 mM for 2-[3'-acetyl-5-(5-carbamimidoyl-1H-benzimidazol-2-yl)-6-hydroxybiphenyl-3-yl]butanedioic acid; Rattus norvegicus [Young 2006]
- 0.000006 mM for 2-[5-(5-carbamimidoyl-1H-benzimidazol-2-yl)-6-hydroxy-2'-methoxybiphenyl-3-yl]butanedioic acid; Rattus norvegicus [Young 2006]
- 0.000006 mM for 2-[5-(5-carbamimidoyl-1H-benzimidazol-2-yl)-6-hydroxy-2'-methylbiphenyl-3-yl]butanedioic acid; Rattus norvegicus [Young 2006]
- 0.0000069 mM for Bauhinia ungulata factor Xa inhibitor protein (pH 8.0, 37°C); Homo sapiens [Oliva 2001a]
- 0.00001 mM for 2-[5-(5-carbamimidoyl-1H-benzimidazol-2-yl)-3'-cyano-6-hydroxybiphenyl-3-yl]butanedioic acid; Rattus norvegicus [Young 2006]
- 0.000012 mM for 2-[5-(5-carbamimidoyl-1H-benzimidazol-2-yl)-2'-fluoro-6-hydroxybiphenyl-3-yl]butanedioic acid; Rattus norvegicus [Young 2006]
- 0.000013 mM for 2-[5-(5-carbamimidoyl-1H-benzimidazol-2-yl)-2',6-dihydroxybiphenyl-3-yl]butanedioic acid; Rattus norvegicus [Young 2006]
- 0.0000164 mM for Aprotinin (in 0.1 M Tris-HCl, pH 7.4, 0.01% (v/v) Tween 80 at 25°C); Homo sapiens [Earl 2011]
- 0.000018 mM for 2-[5-(5-carbamimidoyl-1H-benzimidazol-2-yl)-6-hydroxy-4'-methylbiphenyl-3-yl]butanedioic acid; Rattus norvegicus [Young 2006]
- 0.000023 mM for Bauhinia variegata trypsin inhibitor protein (pH 8.0, 37°C); Homo sapiens [Oliva 2001a]
- 0.000027 mM for 2-[5-(5-carbamimidoyl-1H-benzimidazol-2-yl)-6-hydroxy-4'-methoxybiphenyl-3-yl]butanedioic acid; Rattus norvegicus [Young 2006]
- 0.000037 mM for 2-[5-(5-carbamimidoyl-1H-benzimidazol-2-yl)-4'-chloro-6-hydroxybiphenyl-3-yl]butanedioic acid; Rattus norvegicus [Young 2006]
- 0.000065 mM for 2-[5-(5-carbamimidoyl-1H-benzimidazol-2-yl)-3'-chloro-6-hydroxybiphenyl-3-yl]butanedioic acid; Rattus norvegicus [Young 2006]
- 0.00081 mM for trans-4-aminomethylcyclohexanecarbonyl-L-phenylalanyl-4-aminophenyl acetic acid (37°C); Homo sapiens [Fukumizu 1999]
- 0.00483 mM for textilinin-1 (in 0.1 M Tris-HCl, pH 7.4, 0.01% (v/v) Tween 80 at 25°C); Homo sapiens [Earl 2011]

IC50:
- 0.000002 mM for BCX4161 (at pH 7.4 and 23°C); Homo sapiens [Partridge 2019]
- 0.0000082 mM for N-[(6-amino-2,4-dimethylpyridin-3-yl)methyl]-1-[[4-(1H-pyrazol-1-ylmethyl)phenyl]methyl]-1H-pyrazole-4-carboxamide (at pH 7.4 and 23°C); Homo sapiens [Partridge 2019]

KM:
- 0.00043 mM for o-aminobenzoyl-VMIAALPRTMFIQ-N-(2,4-dinitrophenyl)-ethylene diamine (pH 8.0, 37°C); Homo sapiens [Oliva 2001a]
- 0.0006 mM for plasminogen (pH 8.0, 37°C); Homo sapiens [Gozzo 2006]
- 0.0007 mM for o-aminobenzoyl-FSQPMKRLALGNTTQ-N-(2,4-dinitrophenyl)-ethylene diamine (pH 8.0, 37°C); Homo sapiens [Almeida 2000]
- 0.00075 mM for high-molecular-weight kininogen (pH 8.0, 37°C); Homo sapiens [Gozzo 2006]
- 0.00075 mM for kininogen (pH 8.0, 37°C); Homo sapiens [Gozzo 2002]
- 0.001 mM for o-aminobenzoyl-FSQPMKRLTAGNTTQ-N-(2,4-dinitrophenyl)-ethylene diamine (pH 8.0, 37°C); Homo sapiens [Almeida 2000]
- 0.0013 mM for o-aminobenzoyl-FSQPMKRLTLANTTQ-N-(2,4-dinitrophenyl)-ethylene diamine (pH 8.0, 37°C); Homo sapiens [Almeida 2000]
- 0.00142 mM for o-aminobenzoyl-VVISALPRTMFIQ-N-(2,4-dinitrophenyl)-ethylene diamine (pH 8.0, 37°C); Homo sapiens [Oliva 2001a]
- 0.00156 mM for Nalpha-toluenesulfonyl-L-arginine methyl ester; Bos taurus [Colman 1976]
- 0.0018 mM for o-aminobenzoyl-FSQPAKRLTLGNTTQ-N-(2,4-dinitrophenyl)-ethylene diamine (pH 8.0, 37°C); Homo sapiens [Almeida 2000]
- 0.0022 mM for o-aminobenzoyl-FSQPMKRATLGNTTQ-N-(2,4-dinitrophenyl)-ethylene diamine (pH 8.0, 37°C); Homo sapiens [Almeida 2000]
- 0.0024 mM for Factor XII (pH 8.0, 37°C); Homo sapiens [Gozzo 2006]
- 0.0027 mM for o-aminobenzoyl-FSQPMKRLTLGATTQ-N-(2,4-dinitrophenyl)-ethylene diamine (pH 8.0, 37°C); Homo sapiens [Almeida 2000]
- 0.0033 mM for o-aminobenzoyl-FSQFMKRLTLGNTTQ-N-(2,4-dinitrophenyl)-ethylene diamine (pH 8.0, 37°C); Homo sapiens [Almeida 2000]
- 0.0045 mM for o-aminobenzoyl-FSAPMKRLTLGNTTQ-N-(2,4-dinitrophenyl)-ethylene diamine (pH 8.0, 37°C); Homo sapiens [Almeida 2000]
- 0.0049 mM for 2-aminobenzoic acid-Gly-Phe-Ser-Pro-Phe-Arg-Ser-Ser-Arg-Gln-N-(2,4-dinitrophenyl)ethylenediamine (pH 8.0, 37°C); Homo sapiens [Gozzo 2006]
- 0.005 mM for o-aminobenzoyl-FSQGMKRLTLGNTTQ-N-(2,4-dinitrophenyl)-ethylene diamine (pH 8.0, 37°C); Homo sapiens [Almeida 2000]
- 0.008 mM for o-aminobenzoyl-FSQPMARLTLGNTTQ-N-(2,4-dinitrophenyl)-ethylene diamine (pH 8.0, 37°C); Homo sapiens [Almeida 2000]
- 0.0117 mM for o-aminobenzoyl-FSQPMKRLTLGNTTQ-N-(2,4-dinitrophenyl)-ethylene diamine (pH 8.0, 37°C); Homo sapiens [Almeida 2000]
- 0.012 mM for o-aminobenzoyl-FSQAMKRLTLGNTTQ-N-(2,4-dinitrophenyl)-ethylene diamine (pH 8.0, 37°C); Homo sapiens [Almeida 2000]
- 0.0136 mM for Nalpha-benzoyl-L-arginine ethyl ester; Homo sapiens [Colman 1976]
- 0.0281 mM for neuropeptide Y3-36 (at 37°C); Homo sapiens [Abid 2009]
- 0.091 mM for D-butyl-cyclohexylalanine-arginine-4-nitroanilide (catalytic domain expressed after mutagenizing three asparagines to glutamate in a baculovirus/Sf9 system); Homo sapiens [Tang 2005]
- 0.0962 mM for Nalpha-benzoyl-L-arginine ethyl ester; Bos taurus [Colman 1976]
- 0.097 mM for apelin-17 (at pH 7.4 and 37°C); Homo sapiens [Fischer 2019]
- 0.108 mM for D-butyl-cyclohexylalanine-arginine-4-nitroanilide (full-length kallikrein); Homo sapiens [Tang 2005]
- 0.117 mM for D-butyl-cyclohexylalanine-arginine-4-nitroanilide (protease domain in Pichia pastoris as a heterologously glycosylated zymogen that is activated by limited trypsin digestion and treated with endoglycosidase H deglycosidase); Homo sapiens [Tang 2005]
- 0.136 mM for Nalpha-toluenesulfonyl-L-arginine methyl ester; Homo sapiens [Colman 1976]
- 0.269 mM for H-D-Pro-Phe-Arg-4-nitroanilide (pH 8.0, 37°C); Homo sapiens [Gozzo 2006]
- 0.736 mM for acetyl-Phe-Arg-4-nitroanilide (pH 8.0, 37°C); Homo sapiens [Gozzo 2006]
- 1.7 mM for N-benzoyl-Phe-Val-Arg-4-nitroanilide; Lachesis muta [Diniz 1992]
- 1.81 mM for N-acetyl-Phe-Arg-4-nitroanilide; Lachesis muta [Diniz 1992]
- 3 mM for D-Val-Leu-Arg-4-nitroanilide; Lachesis muta [Diniz 1992]

References:
[Nagase 1981] Nagase, H.; Barrett, A.J. Human plasma kallikrein (1981), Biochem. J., 193, 187-192.
[Colman 1976] Colman, R.W.; Bagdasarian, A. Human kallikrein and prekallikrein (1976), Methods Enzymol., 45, 303-322.
[Sampaio 1974] Sampaio, C.; Wong, S.C.; Shaw, E. Human plasma kallikrein (1974), Arch. Biochem. Biophys., 165, 133-139.
[Evans 1996] Evans, D.M.; Jones, D.M.; Pitt, G.R.; Suerias-Diaz, J.; Horton, J.; Ashworth, D.; Olsson, H.; Szelke, M. Selective inhibitors of plasma kallikrein (1996), Immunopharmacology, 32, 115-116.
[Oliva 1999] Oliva, M.L.V.; Andrade, S.; Batista, I.F.C.; Sampaio, M.U.; Juliano, M.; Fritz, H.; Auerswald, E.A.; Sampaio, C.A.M. Human plasma kallikrein and tissue kallikrein binding to a substrate based on the reactive site of a factor Xa inhibitor isolates from Bauhinia ungulata seeds (1999), Immunopharmacology, 45, 145-149.
[Diniz 1992] Diniz, M.R.V.; Oliveira, E.B. Purification and properties of a kininogenin from the venom of Lachesis muta (bushmaster) (1992), Toxicon, 30, 247-258.
[Seidah 1990] Seidah, N.G.; Sawyer, N.; Hamelin, J.; Mion, P.; Beaubien, G.; Brachpapa, L.; Rochemont, J.; Mbikay, M.; Chretien, M. Mouse plasma kallikrein: cDNA structure, enzyme characterization, and comparison of protein and mRNA levels among species (1990), DNA Cell Biol., 9, 737-748.
[Paquin 1989] Paquin, J.; Benjannet, S.; Sawyer, N.; Lazure, C.; Chretien, M.; Seidah, N.G. Rat plasma kallikrein: purification, NH2-terminal sequencing and development of a specific radioimmunoassay (1989), Biochim. Biophys. Acta, 999, 103-110.
[Cavalcanti 2002] Cavalcanti, M.d.S.M.; Oliva, M.L.V.; Fritz, H.; Jochum, M.; Mentele, R.; Sampaio, M.; Coelho, L.C.B.B.; Batista, I.F.C.; Sampaio, C.A.M. Characterization of a Kunitz trypsin inhibitor with one disulfide bridge purified from Swartzia pickellii (2002), Biochem. Biophys. Res. Commun., 291, 635-639.
[Parthasarathy 2002] Parthasarathy, N.; Torti, S.V.; Torti, F.M. Ferritin binds to light chain of human H-kininogen and inhibits kallikrein-mediated bradykinin release (2002), Biochem. J., 365, 279-286.
[Almeida 2000] Almeida, P.C.; Chagas, J.R.; Cezari, M.H.; Juliano, M.A.; Juliano, L. Hydrolysis by plasma kallikrein of fluorogenic peptides derived from prorenin processing site (2000), Biochim. Biophys. Acta, 1479, 83-90.
[Oliva 2001a] Oliva, M.L.; Santomauro-Vaz, E.M.; Andrade, S.A.; Juliano, M.A.; Pott, V.J.; Sampaio, M.U.; Sampaio, C.A. Synthetic peptides and fluorogenic substrates related to the reactive site sequence of Kunitz-type inhibitors isolated from Bauhinia: interaction with human plasma kallikrein (2001), Biol. Chem., 382, 109-113.
[Dulinski 2003] Dulinski, R.; Suder, P.; Guevara-Lora, I.; Rapala-Kozik, M.; Potempa, J.; Silberring, J.; Imamura, T.; Travis, J.; Kozik, A. Attenuated kinin release from human neutrophil elastase-pretreated kininogens by tissue and plasma kallikreins (2003), Biol. Chem., 384, 929-937.
[Fukumizu 1999] Fukumizu, A.; Tsuda, Y.; Wanaka, K.; Tada, M.; Okamoto, S.; Hijikata-Okunomiya, A.; Okada, Y. Amino acids and peptides. LIII. Synthesis and biological activities of some pseudo-peptide analogs of PKSI-527, a plasma kallikrein selective inhibitor: the importance of the peptide backbone (1999), Chem. Pharm. Bull., 47, 1141-1144.
[Okada 2000] Okada, Y.; Tsuda, Y.; Tada, M.; Wanaka, K.; Okamoto, U.; Hijikata-Okunomiya, A.; Okamoto, S. Development of potent and selective plasmin and plasma kallikrein inhibitors and studies on the structure-activity relationship (2000), Chem. Pharm. Bull., 48, 1964-1972.
[Oliva 2001b] Oliva, M.L.; Mendes, C.R.; Santomauro-Vaz, E.M.; Juliano, M.A.; Mentele, R.; Auerswald, E.A.; Sampaio, M.U.; Sampaio, C.A. Bauhinia bauhinioides plasma kallikrein inhibitor: interaction with synthetic peptides and fluorogenic peptide substrates related to the reactive site sequence (2001), Curr. Med. Chem., 8, 977-984.
[Rojkjaer 1999] Rojkjaer, R.; Schmaier, A.H. Activation of the plasma kallikrein/kinin system on endothelial cell membranes (1999), Immunopharmacology, 43, 109-114.
[Hayashi 2002] Hayashi, J.; Salomon, D.R.; Hugli, T.E. Elevated kallikrein activity in plasma from stable liver transplant recipients (2002), Int. Immunopharmacol., 2, 1667-1680.
[Gozzo 2002] Gozzo, A.J.; Nunes, V.A.; Carmona, A.K.; Nader, H.B.; von Dietrich, C.P.; Silveira, V.L.; Shimamoto, K.; Ura, N.; Sampaio, M.U.; Sampaio, C.A.; Araujo, M.S. Glycosaminoglycans affect the action of human plasma kallikrein on kininogen hydrolysis and inflammation (2002), Int. Immunopharmacol., 2, 1861-1865.
[Peek 2002] Peek, M.; Moran, P.; Mendoza, N.; Wickramasinghe, D.; Kirchhofer, D. Unusual proteolytic activation of pro-hepatocyte growth factor by plasma kallikrein and coagulation factor XIa (2002), J. Biol. Chem., 277, 47804-47809.
[Kirchhofer 2003] Kirchhofer, D.; Peek, M.; Li, W.; Stamos, J.; Eigenbrot, C.; Kadkhodayan, S.; Elliott, J.M.; Corpuz, R.T.; Lazarus, R.A.; Moran, P. Tissue expression, protease specificity, and Kunitz domain functions of hepatocyte growth factor activator inhibitor-1B (HAI-1B), a new splice variant of HAI-1 (2003), J. Biol. Chem., 278, 36341-36349.
[Sulikowski 2002] Sulikowski, T.; Bauer, B.A.; Patston, P.A. alpha1-Proteinase inhibitor mutants with specificity for plasma kallikrein and C1s but not C1 (2002), Protein Sci., 11, 2230-2236.
[Young 2006] Young, W.B.; Rai, R.; Shrader, W.D.; Burgess-Henry, J.; Hu, H.; Elrod, K.C.; Sprengeler, P.A.; Katz, B.A.; Sukbuntherng, J.; Mordenti, J. Small molecule inhibitors of plasma kallikrein (2006), Bioorg. Med. Chem. Lett., 16, 2034-2036.
[Tang 2005] Tang, J.; Yu, C.L.; Williams, S.R.; Springman, E.; Jeffery, D.; Sprengeler, P.A.; Estevez, A.; Sampang, J.; Shrader, W.; Spencer, J.; Young, W.; McGrath, M.; Katz, B.A. Expression, crystallization, and three-dimensional structure of the catalytic domain of human plasma kallikrein (2005), J. Biol. Chem., 280, 41077-41089.
[Storini 2006] Storini, C.; Bergamaschini, L.; Gesuete, R.; Rossi, E.; Maiocchi, D.; De Simoni, M.G. Selective inhibition of plasma kallikrein protects brain from reperfusion injury (2006), J. Pharmacol. Exp. Ther., 318, 849-854.
[Ravindran 2004] Ravindran, S.; Grys, T.E.; Welch, R.A.; Schapira, M.; Patston, P.A. Inhibition of plasma kallikrein by C1-inhibitor: role of endothelial cells and the amino-terminal domain of C1-inhibitor (2004), Thromb. Haemost., 92, 1277-1283.
[Gozzo 2006] Gozzo, A.J.; Nunes, V.A.; Cruz-Silva, I.; Carmona, A.K.; Nader, H.B.; Faljoni-Alario, A.; Sampaio, M.U.; Araujo, M.S. Heparin modulation of human plasma kallikrein on different substrates and inhibitors (2006), Biol. Chem., 387, 1129-1138.
[Isawa 2007] Isawa, H.; Orito, Y.; Jingushi, N.; Iwanaga, S.; Morita, A.; Chinzei, Y.; Yuda, M. Identification and characterization of plasma kallikrein-kinin system inhibitors from salivary glands of the blood-sucking insect Triatoma infestans (2007), FEBS J., 274, 4271-4286.
[Govers-Riemslag 2007] Govers-Riemslag, J.W.; Smid, M.; Cooper, J.A.; Bauer, K.A.; Rosenberg, R.D.; Hack, C.E.; Hamulyak, K.; Spronk, H.M.; Miller, G.J.; ten Cate, H. The plasma kallikrein-kinin system and risk of cardiovascular disease in men (2007), J. Thromb. Haemost., 5, 1896-1903.
[Saito 2008] Saito, A. Plasma kallikrein is activated on dermatan sulfate and cleaves factor H (2008), Biochem. Biophys. Res. Commun., 370, 646-650.
[Lehmann 2008] Lehmann, A. Ecallantide (DX-88), a plasma kallikrein inhibitor for the treatment of hereditary angioedema and the prevention of blood loss in on-pump cardiothoracic surgery (2008), Expert. Opin. Biol. Ther., 8, 1187-1199.
[Phipps 2009] Phipps, J.A.; Clermont, A.C.; Sinha, S.; Chilcote, T.J.; Bursell, S.E.; Feener, E.P. Plasma kallikrein mediates angiotensin II type 1 receptor-stimulated retinal vascular permeability (2009), Hypertension, 53, 175-181.
[Lilla 2009] Lilla, J.N.; Joshi, R.V.; Craik, C.S.; Werb, Z. Active plasma kallikrein localizes to mast cells and regulates epithelial cell apoptosis, adipocyte differentiation and stromal remodeling during mammary gland involution (2009), J. Biol. Chem., 284, 13792-13803.
[Stoop 2010] Stoop, A.A.; Joshi, R.V.; Eggers, C.T.; Craik, C.S. Analysis of an engineered plasma kallikrein inhibitor and its effect on contact activation (2010), Biol. Chem., 391, 425-433.
[Abid 2009] Abid, K.; Rochat, B.; Lassahn, P.G.; Stoecklin, R.; Michalet, S.; Brakch, N.; Aubert, J.F.; Vatansever, B.; Tella, P.; De Meester, I.; Grouzmann, E. Kinetic study of neuropeptide Y (NPY) proteolysis in blood and identification of NPY3-35: a new peptide generated by plasma kallikrein (2009), J. Biol. Chem., 284, 24715-24724.
[Pnitz 2009] Pnitz, V.; Govers-Riemslag, J.; Brgger-Andersen, T.; Ten Cate, H.; Nilsen, D. Inhibitor complexes of the plasma kallikrein-kinin system and outcome prediction in patients following admission for chest pain (2009), J. Thromb. Haemost., 7, 1231-1233.
[Almeida 2010] Almeida, S.S.; Barros, C.C.; Moraes, M.R.; Russo, F.J.; Haro, A.S.; Rosa, T.S.; Alves, M.F.; Pesquero, J.B.; Carmona, A.K.; Bacurau, R.F.; Araujo, R.C. Plasma Kallikrein and Angiotensin I-converting enzyme N- and C-terminal domain activities are modulated by the insertion/deletion polymorphism (2010), Neuropeptides, 44, 139-143.
[Earl 2011] Earl, S.T.; Richards, R.; Johnson, L.A.; Flight, S.; Anderson, S.; Liao, A.; de Jersey, J.; Masci, P.P.; Lavin, M.F. Identification and characterisation of Kunitz-type plasma kallikrein inhibitors unique to Oxyuranus sp. snake venoms (2011), Biochimie, 94, 365-373.
[Vergiliana 2010] Vergiliana, J.F.; Asokananthan, N.; Stewart, G.A. Activation of the plasma kallikrein-kinin system on human lung epithelial cells (2010), Biol. Chem., 391, 1067-1077.
[Varano Della Vergiliana 2011] Varano Della Vergiliana, J.F.; Lansley, S.; Tan, A.L.; Creaney, J.; Lee, Y.C.; Stewart, G.A. Mesothelial cells activate the plasma kallikrein-kinin system during pleural inflammation (2011), Biol. Chem., 392, 633-642.
[Abdallah 2010] Abdallah, R.T.; Keum, J.S.; El-Shewy, H.M.; Lee, M.H.; Wang, B.; Gooz, M.; Luttrell, D.K.; Luttrell, L.M.; Jaffa, A.A. Plasma kallikrein promotes epidermal growth factor receptor transactivation and signaling in vascular smooth muscle through direct activation of protease-activated receptors (2010), J. Biol. Chem., 285, 35206-35215.
[Ravindran 2012] Ravindran, S.; Schapira, M.; Patston, P.A. Modulation of C1-inhibitor and plasma kallikrein activities by type IV collagen (2012), Int. J. Biomater., 2012, 212417.
[Kenniston 2014] Kenniston, J.; Faucette, R.; Martik, D.; Comeau, S.; Lindberg, A.; Kopacz, K.; Conley, G.; Chen, J.; Viswanathan, M.; Kastrapeli, N.; Cosic, J.; Mason, S.; DiLeo, M.; Abendroth, J.; Kuzmic, P.; Ladner, R.; Edwards, T.; TenHoor, C.; Adelman, B.; Nixon, A.; Inhibition of plasma kallikrein by a highly specific active site blocking antibody (2014), J. Biol. Chem., 289, 23596-23608.
[Bjoerkqvist 2013] Bjoerkqvist, J.; Jaemsae, A.; Renne, T. Plasma kallikrein: the bradykinin-producing enzyme (2013), Thromb. Haemost., 110, 399-407.
[Feener 2013] Feener, E.P.; Zhou, Q.; Fickweiler, W. Role of plasma kallikrein in diabetes and metabolism (2013), Thromb. Haemost., 110, 434-441.
[Fischer 2019] Fischer, C.; Lamer, T.; Wang, W.; McKinnie, S.M.K.; Iturrioz, X.; Llorens-Cortes, C.; Oudit, G.Y.; Vederas, J.C. Plasma kallikrein cleaves and inactivates apelin-17 Palmitoyl- and PEG-extended apelin-17 analogs as metabolically stable blood pressure-lowering agents (2019), Eur. J. Med. Chem., 166, 119-124 .
[Xu 2018] Xu, M.; Chen, Y.; Xu, P.; Andreasen, P.A.; Jiang, L.; Li, J.; Huang, M. Crystal structure of plasma kallikrein reveals the unusual flexibility of the S1 pocket triggered by Glu217 (2018), FEBS Lett., 592, 2658-2667 .
[Teufel 2018] Teufel, D.P.; Bennett, G.; Harrison, H.; van Rietschoten, K.; Pavan, S.; Stace, C.; Le Floch, F.; Van Bergen, T.; Vermassen, E.; Barbeaux, P.; Hu, T.T.; Feyen, J.H.M.; Vanhove, M. Stable and long-lasting, novel bicyclic peptide plasma kallikrein inhibitors for the treatment of diabetic macular edema (2018), J. Med. Chem., 61, 2823-2836 .
[Partridge 2019] Partridge, J.R.; Choy, R.M.; Silva-Garcia, A.; Yu, C.; Li, Z.; Sham, H.; Metcalf, B. Structures of full-length plasma kallikrein bound to highly specific inhibitors describe a new mode of targeted inhibition (2019), J. Struct. Biol., 206, 170-182 .